Regan2020 - Adhesion_CIP_Migration_CellCycle_Apoptosis_v2 (SBML model, repository sybila/biodivine-boolean-models) (part 2 of 2)

- FoxM1: level 1 if YAP = 0 and Myc = 0 and Cdc25A = 0 and CyclinB = 1 and Plk1 = 1 and Cdk1 = 1 or YAP = 0 and Myc = 0 and Cdc25A = 1 and CyclinA = 0 and CyclinB = 1 and Plk1 = 1 and Cdk1 = 1 or YAP = 0 and Myc = 0 and Cdc25A = 1 and CyclinA = 1 and CyclinB = 0 and Cdc25B = 1 or YAP = 0 and Myc = 0 and Cdc25A = 1 and CyclinA = 1 and CyclinB = 1 and Cdc25B = 0 and Plk1 = 1 and Cdk1 = 1 or YAP = 0 and Myc = 0 and Cdc25A = 1 and CyclinA = 1 and CyclinB = 1 and Cdc25B = 1 or YAP = 0 and Myc = 1 and CyclinE = 0 and Cdc25A = 0 and CyclinB = 1 and Plk1 = 1 and Cdk1 = 1 or YAP = 0 and Myc = 1 and CyclinE = 0 and Cdc25A = 1 and CyclinA = 0 and CyclinB = 1 and Plk1 = 1 and Cdk1 = 1 or YAP = 0 and Myc = 1 and CyclinE = 0 and Cdc25A = 1 and CyclinA = 1 and CyclinB = 0 and Cdc25B = 1 or YAP = 0 and Myc = 1 and CyclinE = 0 and Cdc25A = 1 and CyclinA = 1 and CyclinB = 1 and Cdc25B = 0 and Plk1 = 1 and Cdk1 = 1 or YAP = 0 and Myc = 1 and CyclinE = 0 and Cdc25A = 1 and CyclinA = 1 and CyclinB = 1 and Cdc25B = 1 or YAP = 0 and Myc = 1 and CyclinE = 1 or YAP = 1 and CyclinE = 0 and Cdc25A = 0 and CyclinB = 1 and Plk1 = 1 and Cdk1 = 1 or YAP = 1 and CyclinE = 0 and Cdc25A = 1 and CyclinA = 0 and CyclinB = 1 and Plk1 = 1 and Cdk1 = 1 or YAP = 1 and CyclinE = 0 and Cdc25A = 1 and CyclinA = 1 and CyclinB = 0 and Cdc25B = 1 or YAP = 1 and CyclinE = 0 and Cdc25A = 1 and CyclinA = 1 and CyclinB = 1 and Cdc25B = 0 and Plk1 = 1 and Cdk1 = 1 or YAP = 1 and CyclinE = 0 and Cdc25A = 1 and CyclinA = 1 and CyclinB = 1 and Cdc25B = 1 or YAP = 1 and CyclinE = 1; otherwise 0
   inputs: YAP (activates), Myc (activates), CyclinE (activates), Cdc25A (activates), CyclinA (activates), CyclinB (activates), Cdc25B (activates), Plk1 (activates), Cdk1 (activates)
- Cdc25A: level 1 if GSK3 = 0 and pRB = 0 and E2F1 = 0 and CyclinE = 0 and FoxM1 = 1 and CyclinA = 0 and CyclinB = 0 and Cdh1 = 0 and CHK1 = 0 or GSK3 = 0 and pRB = 0 and E2F1 = 0 and CyclinE = 0 and FoxM1 = 1 and CyclinA = 0 and CyclinB = 1 and Cdk1 = 0 and Cdh1 = 0 and CHK1 = 0 or GSK3 = 0 and pRB = 0 and E2F1 = 0 and CyclinE = 0 and FoxM1 = 1 and CyclinA = 0 and CyclinB = 1 and Cdk1 = 1 and Cdh1 = 0 or GSK3 = 0 and pRB = 0 and E2F1 = 0 and CyclinE = 0 and FoxM1 = 1 and CyclinA = 1 and Cdh1 = 0 or GSK3 = 0 and pRB = 0 and E2F1 = 0 and CyclinE = 1 and FoxM1 = 1 and Cdh1 = 0 or GSK3 = 0 and pRB = 0 and E2F1 = 1 and CyclinE = 0 and FoxM1 = 0 and CyclinA = 0 and CyclinB = 0 and Cdh1 = 0 and CHK1 = 0 or GSK3 = 0 and pRB = 0 and E2F1 = 1 and CyclinE = 0 and FoxM1 = 0 and CyclinA = 0 and CyclinB = 1 and Cdk1 = 0 and Cdh1 = 0 and CHK1 = 0 or GSK3 = 0 and pRB = 0 and E2F1 = 1 and CyclinE = 0 and FoxM1 = 0 and CyclinA = 0 and CyclinB = 1 and Cdk1 = 1 and Cdh1 = 0 or GSK3 = 0 and pRB = 0 and E2F1 = 1 and CyclinE = 0 and FoxM1 = 0 and CyclinA = 1 and Cdh1 = 0 or GSK3 = 0 and pRB = 0 and E2F1 = 1 and CyclinE = 0 and FoxM1 = 1 and CyclinA = 0 and CyclinB = 0 and CHK1 = 0 or GSK3 = 0 and pRB = 0 and E2F1 = 1 and CyclinE = 0 and FoxM1 = 1 and CyclinA = 0 and CyclinB = 1 and Cdk1 = 0 and CHK1 = 0 or GSK3 = 0 and pRB = 0 and E2F1 = 1 and CyclinE = 0 and FoxM1 = 1 and CyclinA = 0 and CyclinB = 1 and Cdk1 = 1 or GSK3 = 0 and pRB = 0 and E2F1 = 1 and CyclinE = 0 and FoxM1 = 1 and CyclinA = 1 or GSK3 = 0 and pRB = 0 and E2F1 = 1 and CyclinE = 1 and FoxM1 = 0 and Cdh1 = 0 or GSK3 = 0 and pRB = 0 and E2F1 = 1 and CyclinE = 1 and FoxM1 = 1 or GSK3 = 0 and pRB = 1 and CyclinE = 0 and FoxM1 = 1 and CyclinA = 0 and CyclinB = 0 and Cdh1 = 0 and CHK1 = 0 or GSK3 = 0 and pRB = 1 and CyclinE = 0 and FoxM1 = 1 and CyclinA = 0 and CyclinB = 1 and Cdk1 = 0 and Cdh1 = 0 and CHK1 = 0 or GSK3 = 0 and pRB = 1 and CyclinE = 0 and FoxM1 = 1 and CyclinA = 0 and CyclinB = 1 and Cdk1 = 1 and Cdh1 = 0 or GSK3 = 0 and pRB = 1 and CyclinE = 0 and FoxM1 = 1 and CyclinA = 1 and Cdh1 = 0 or GSK3 = 0 and pRB = 1 and CyclinE = 1 and FoxM1 = 1 and Cdh1 = 0 or GSK3 = 1 and pRB = 0 and E2F1 = 0 and CyclinE = 0 and FoxM1 = 1 and CyclinA = 0 and CyclinB = 1 and Cdk1 = 1 and Cdh1 = 0 or GSK3 = 1 and pRB = 0 and E2F1 = 0 and CyclinE = 0 and FoxM1 = 1 and CyclinA = 1 and Cdh1 = 0 or GSK3 = 1 and pRB = 0 and E2F1 = 0 and CyclinE = 1 and FoxM1 = 1 and Cdh1 = 0 or GSK3 = 1 and pRB = 0 and E2F1 = 1 and CyclinE = 0 and FoxM1 = 0 and CyclinA = 0 and CyclinB = 1 and Cdk1 = 1 and Cdh1 = 0 or GSK3 = 1 and pRB = 0 and E2F1 = 1 and CyclinE = 0 and FoxM1 = 0 and CyclinA = 1 and Cdh1 = 0 or GSK3 = 1 and pRB = 0 and E2F1 = 1 and CyclinE = 0 and FoxM1 = 1 and CyclinA = 0 and CyclinB = 1 and Cdk1 = 1 or GSK3 = 1 and pRB = 0 and E2F1 = 1 and CyclinE = 0 and FoxM1 = 1 and CyclinA = 1 or GSK3 = 1 and pRB = 0 and E2F1 = 1 and CyclinE = 1 and FoxM1 = 0 and Cdh1 = 0 or GSK3 = 1 and pRB = 0 and E2F1 = 1 and CyclinE = 1 and FoxM1 = 1 or GSK3 = 1 and pRB = 1 and CyclinE = 0 and FoxM1 = 1 and CyclinA = 0 and CyclinB = 1 and Cdk1 = 1 and Cdh1 = 0 or GSK3 = 1 and pRB = 1 and CyclinE = 0 and FoxM1 = 1 and CyclinA = 1 and Cdh1 = 0 or GSK3 = 1 and pRB = 1 and CyclinE = 1 and FoxM1 = 1 and Cdh1 = 0; otherwise 0
   inputs: GSK3 (inhibits), pRB (inhibits), E2F1 (activates), CyclinE (activates), FoxM1 (activates), CyclinA (activates), CyclinB (activates), Cdk1 (activates), Cdh1 (inhibits), CHK1 (inhibits)
- CyclinA: level 1 if CyclinA_mRNA = 1 and Emi1 = 0 and Cdc25A = 0 and CyclinA = 1 and UbcH10 = 0 and pAPC = 0 and Cdh1 = 0 or CyclinA_mRNA = 1 and Emi1 = 0 and Cdc25A = 1 and pAPC = 0 and Cdh1 = 0 or CyclinA_mRNA = 1 and Emi1 = 1 and Cdc25A = 0 and CyclinA = 1 and UbcH10 = 0 and pAPC = 0 or CyclinA_mRNA = 1 and Emi1 = 1 and Cdc25A = 0 and CyclinA = 1 and UbcH10 = 1 and pAPC = 0 and Cdh1 = 0 or CyclinA_mRNA = 1 and Emi1 = 1 and Cdc25A = 1 and pAPC = 0; otherwise 0
   inputs: CyclinA_mRNA (activates), Emi1 (activates), Cdc25A (activates), CyclinA (activates), UbcH10 (inhibits), pAPC (inhibits), Cdh1 (inhibits)
- Wee1: level 1 if CyclinA = 0 and CyclinB = 0 and Replication = 0 and CHK1 = 1 and Casp3 = 0 or CyclinA = 0 and CyclinB = 0 and Replication = 1 and Casp3 = 0 or CyclinA = 0 and CyclinB = 1 and Cdk1 = 0 and Replication = 0 and CHK1 = 1 and Casp3 = 0 or CyclinA = 0 and CyclinB = 1 and Cdk1 = 0 and Replication = 1 and Casp3 = 0 or CyclinA = 1 and CyclinB = 0 and Plk1 = 0 and Replication = 0 and CHK1 = 1 and Casp3 = 0 or CyclinA = 1 and CyclinB = 0 and Plk1 = 0 and Replication = 1 and Casp3 = 0 or CyclinA = 1 and CyclinB = 0 and Plk1 = 1 and Cdk1 = 0 and Replication = 0 and CHK1 = 1 and Casp3 = 0 or CyclinA = 1 and CyclinB = 0 and Plk1 = 1 and Cdk1 = 0 and Replication = 1 and Casp3 = 0 or CyclinA = 1 and CyclinB = 0 and Plk1 = 1 and Cdk1 = 1 and CHK1 = 1 and Casp3 = 0 or CyclinA = 1 and CyclinB = 1 and Cdk1 = 0 and Replication = 0 and CHK1 = 1 and Casp3 = 0 or CyclinA = 1 and CyclinB = 1 and Cdk1 = 0 and Replication = 1 and Casp3 = 0; otherwise 0
   inputs: CyclinA (inhibits), CyclinB (inhibits), Plk1 (inhibits), Cdk1 (inhibits), Replication (activates), CHK1 (activates), Casp3 (inhibits)
- UbcH10: level 1 if CyclinA = 0 and UbcH10 = 0 and Cdh1 = 0 or CyclinA = 0 and UbcH10 = 1 and CyclinB = 0 and Cdc20 = 0 and Cdh1 = 0 or CyclinA = 0 and UbcH10 = 1 and CyclinB = 0 and Cdc20 = 1 or CyclinA = 0 and UbcH10 = 1 and CyclinB = 1 or CyclinA = 1 and UbcH10 = 0 and Cdh1 = 0 or CyclinA = 1 and UbcH10 = 1; otherwise 0
   inputs: CyclinA (activates), UbcH10 (activates), CyclinB (activates), Cdc20 (activates), Cdh1 (inhibits)
- CyclinB: level 1 if FoxO3 = 0 and FoxM1 = 1 and pAPC = 0 and Cdh1 = 0 or FoxO3 = 0 and FoxM1 = 1 and pAPC = 1 and Cdc20 = 0 and Cdh1 = 0 or FoxO3 = 1 and FoxM1 = 0 and CyclinB = 1 and pAPC = 0 and Cdh1 = 0 or FoxO3 = 1 and FoxM1 = 0 and CyclinB = 1 and pAPC = 1 and Cdc20 = 0 and Cdh1 = 0 or FoxO3 = 1 and FoxM1 = 1 and pAPC = 0 and Cdh1 = 0 or FoxO3 = 1 and FoxM1 = 1 and pAPC = 1 and Cdc20 = 0 and Cdh1 = 0; otherwise 0
   inputs: FoxO3 (activates), FoxM1 (activates), CyclinB (activates), pAPC (inhibits), Cdc20 (inhibits), Cdh1 (inhibits)
- Cdc25B: level 1 if FoxM1 = 1 and f4N_DNA = 1; otherwise 0
   inputs: FoxM1 (activates), f4N_DNA (activates)
- Plk1: level 1 if FoxM1 = 0 and Cdc25A = 0 and CyclinB = 1 and Cdk1 = 1 and Cdh1 = 0 and Plk1_H = 1 or FoxM1 = 0 and Cdc25A = 1 and CyclinA = 0 and CyclinB = 1 and Cdk1 = 1 and Cdh1 = 0 and Plk1_H = 1 or FoxM1 = 0 and Cdc25A = 1 and CyclinA = 1 and Wee1 = 0 and Cdh1 = 0 and Plk1_H = 1 or FoxM1 = 0 and Cdc25A = 1 and CyclinA = 1 and Wee1 = 1 and CyclinB = 1 and Cdk1 = 1 and Cdh1 = 0 and Plk1_H = 1 or FoxM1 = 1 and Cdc25A = 0 and CyclinB = 1 and Cdk1 = 1 and Cdh1 = 0 or FoxM1 = 1 and Cdc25A = 1 and CyclinA = 0 and CyclinB = 1 and Cdk1 = 1 and Cdh1 = 0 or FoxM1 = 1 and Cdc25A = 1 and CyclinA = 1 and Wee1 = 0 and Cdh1 = 0 or FoxM1 = 1 and Cdc25A = 1 and CyclinA = 1 and Wee1 = 1 and CyclinB = 1 and Cdk1 = 1 and Cdh1 = 0; otherwise 0
   inputs: FoxM1 (activates), Cdc25A (activates), CyclinA (activates), Wee1 (inhibits), CyclinB (activates), Cdk1 (activates), Cdh1 (inhibits), Plk1_H (activates)
- Cdc25C: level 1 if CyclinB = 0 and Cdc25B = 1 and Plk1 = 1 and CHK1 = 0 and f4N_DNA = 1 or CyclinB = 1 and Cdc25B = 0 and Plk1 = 1 and Cdk1 = 1 and f4N_DNA = 1 or CyclinB = 1 and Cdc25B = 1 and Plk1 = 1 and Cdk1 = 0 and CHK1 = 0 and f4N_DNA = 1 or CyclinB = 1 and Cdc25B = 1 and Plk1 = 1 and Cdk1 = 1 and f4N_DNA = 1; otherwise 0
   inputs: CyclinB (activates), Cdc25B (activates), Plk1 (activates), Cdk1 (activates), CHK1 (inhibits), f4N_DNA (activates)
- Cdk1: level 1 if Wee1 = 0 and CyclinB = 1 and Cdc25C = 1 and Cdk1 = 0 and CHK1 = 0 or Wee1 = 0 and CyclinB = 1 and Cdc25C = 1 and Cdk1 = 1 or Wee1 = 1 and CyclinB = 1 and Cdc25C = 1 and CHK1 = 0; otherwise 0
   inputs: Wee1 (inhibits), CyclinB (activates), Cdc25C (activates), Cdk1 (activates), CHK1 (inhibits)
- pAPC: level 1 if CyclinB = 0 and pAPC = 1 and Cdc20 = 1 or CyclinB = 1 and Plk1 = 0 and Cdk1 = 0 and pAPC = 1 and Cdc20 = 1 or CyclinB = 1 and Plk1 = 0 and Cdk1 = 1 and pAPC = 1 or CyclinB = 1 and Plk1 = 1 and Cdk1 = 0 and pAPC = 1 and Cdc20 = 1 or CyclinB = 1 and Plk1 = 1 and Cdk1 = 1; otherwise 0
   inputs: CyclinB (activates), Plk1 (activates), Cdk1 (activates), pAPC (activates), Cdc20 (activates)
- Cdc20: level 1 if Emi1 = 0 and CyclinA = 0 and CyclinB = 0 and pAPC = 1 and Cdh1 = 0 or Emi1 = 0 and CyclinA = 0 and CyclinB = 1 and Cdk1 = 0 and pAPC = 1 and Cdh1 = 0 or Emi1 = 0 and CyclinA = 0 and CyclinB = 1 and Cdk1 = 1 and pAPC = 1 and Cdh1 = 0 and Mad2 = 0 or Emi1 = 0 and CyclinA = 1 and pAPC = 1 and Cdh1 = 0 and Mad2 = 0; otherwise 0
   inputs: Emi1 (inhibits), CyclinA (inhibits), CyclinB (inhibits), Cdk1 (inhibits), pAPC (activates), Cdh1 (inhibits), Mad2 (inhibits)
- Cdh1: level 1 if Emi1 = 0 and Cdc25A = 0 and CyclinB = 0 or Emi1 = 0 and Cdc25A = 0 and CyclinB = 1 and Cdk1 = 0 or Emi1 = 0 and Cdc25A = 1 and CyclinA = 0 and CyclinB = 0 or Emi1 = 0 and Cdc25A = 1 and CyclinA = 0 and CyclinB = 1 and Cdk1 = 0 or Emi1 = 1 and CyclinA = 0 and CyclinB = 0 or Emi1 = 1 and CyclinA = 0 and CyclinB = 1 and Cdk1 = 0; otherwise 0
   inputs: Emi1 (inhibits), Cdc25A (inhibits), CyclinA (inhibits), CyclinB (inhibits), Cdk1 (inhibits)
- Replication: level 1 if E2F1 = 0 and Pre_RC = 1 and Cdc25A = 1 and CyclinA = 1 and Replication = 1 and f4N_DNA = 0 and CAD = 0 or E2F1 = 1 and CyclinE = 0 and Pre_RC = 1 and Cdc25A = 1 and CyclinA = 1 and Replication = 1 and CAD = 0 or E2F1 = 1 and CyclinE = 1 and Pre_RC = 1 and Cdc25A = 1 and CAD = 0; otherwise 0
   inputs: E2F1 (activates), CyclinE (activates), Pre_RC (activates), Cdc25A (activates), CyclinA (activates), Replication (activates), f4N_DNA (inhibits), CAD (inhibits)
- ATR: level 1 if Replication = 1; otherwise 0
   inputs: Replication (activates)
- CHK1: level 1 if ATR = 1; otherwise 0
   inputs: ATR (activates)
- f4N_DNA: level 1 if Pre_RC = 0 and Replication = 0 and f4N_DNA = 1 and Cytokinesis = 0 and CAD = 0 or Pre_RC = 0 and Replication = 1 and f4N_DNA = 1 and CAD = 0 or Pre_RC = 1 and CyclinA = 0 and Replication = 0 and f4N_DNA = 1 and Cytokinesis = 0 and CAD = 0 or Pre_RC = 1 and CyclinA = 0 and Replication = 1 and f4N_DNA = 1 and CAD = 0 or Pre_RC = 1 and CyclinA = 1 and Replication = 0 and f4N_DNA = 1 and Cytokinesis = 0 and CAD = 0 or Pre_RC = 1 and CyclinA = 1 and Replication = 1 and CAD = 0; otherwise 0
   inputs: Pre_RC (activates), CyclinA (activates), Replication (activates), f4N_DNA (activates), Cytokinesis (inhibits), CAD (inhibits)
- U_Kinetochores: level 1 if CyclinB = 0 and Cdh1 = 0 and f4N_DNA = 1 and U_Kinetochores = 1 and A_Kinetochores = 0 or CyclinB = 1 and Cdk1 = 0 and Cdh1 = 0 and f4N_DNA = 1 and U_Kinetochores = 1 and A_Kinetochores = 0 or CyclinB = 1 and Cdk1 = 1 and Cdh1 = 0 and f4N_DNA = 1 and A_Kinetochores = 0; otherwise 0
   inputs: CyclinB (activates), Cdk1 (activates), Cdh1 (inhibits), f4N_DNA (activates), U_Kinetochores (activates), A_Kinetochores (inhibits)
- Mad2: level 1 if U_Kinetochores = 1 and A_Kinetochores = 0; otherwise 0
   inputs: U_Kinetochores (activates), A_Kinetochores (inhibits)
- A_Kinetochores: level 1 if Src = 0 and pAPC = 0 and Cdh1 = 0 and f4N_DNA = 1 and A_Kinetochores = 1 or Src = 0 and pAPC = 1 and Cdc20 = 0 and Cdh1 = 0 and f4N_DNA = 1 and A_Kinetochores = 1 or Src = 1 and CyclinB = 0 and pAPC = 0 and Cdh1 = 0 and f4N_DNA = 1 and A_Kinetochores = 1 or Src = 1 and CyclinB = 0 and pAPC = 1 and Cdc20 = 0 and Cdh1 = 0 and f4N_DNA = 1 and A_Kinetochores = 1 or Src = 1 and CyclinB = 1 and Plk1 = 0 and pAPC = 0 and Cdh1 = 0 and f4N_DNA = 1 and A_Kinetochores = 1 or Src = 1 and CyclinB = 1 and Plk1 = 0 and pAPC = 1 and Cdc20 = 0 and Cdh1 = 0 and f4N_DNA = 1 and A_Kinetochores = 1 or Src = 1 and CyclinB = 1 and Plk1 = 1 and Cdk1 = 0 and pAPC = 0 and Cdh1 = 0 and f4N_DNA = 1 and A_Kinetochores = 1 or Src = 1 and CyclinB = 1 and Plk1 = 1 and Cdk1 = 0 and pAPC = 1 and Cdc20 = 0 and Cdh1 = 0 and f4N_DNA = 1 and A_Kinetochores = 1 or Src = 1 and CyclinB = 1 and Plk1 = 1 and Cdk1 = 1 and pAPC = 0 and Cdh1 = 0 and f4N_DNA = 1 and U_Kinetochores = 0 and A_Kinetochores = 1 or Src = 1 and CyclinB = 1 and Plk1 = 1 and Cdk1 = 1 and pAPC = 0 and Cdh1 = 0 and f4N_DNA = 1 and U_Kinetochores = 1 or Src = 1 and CyclinB = 1 and Plk1 = 1 and Cdk1 = 1 and pAPC = 1 and Cdc20 = 0 and Cdh1 = 0 and f4N_DNA = 1 and U_Kinetochores = 0 and A_Kinetochores = 1 or Src = 1 and CyclinB = 1 and Plk1 = 1 and Cdk1 = 1 and pAPC = 1 and Cdc20 = 0 and Cdh1 = 0 and f4N_DNA = 1 and U_Kinetochores = 1; otherwise 0
   inputs: Src (activates), CyclinB (activates), Plk1 (activates), Cdk1 (activates), pAPC (inhibits), Cdc20 (inhibits), Cdh1 (inhibits), f4N_DNA (activates), U_Kinetochores (activates), A_Kinetochores (activates)
- Plk1_H: level 1 if FoxO3 = 0 and FoxO1 = 0 and FoxM1 = 1 and Plk1 = 1 and Plk1_H = 1 or FoxO3 = 0 and FoxO1 = 1 and FoxM1 = 1 and Plk1 = 1 or FoxO3 = 1 and FoxM1 = 1 and Plk1 = 1; otherwise 0
   inputs: FoxO3 (activates), FoxO1 (activates), FoxM1 (activates), Plk1 (activates), Plk1_H (activates)
- Ect2: level 1 if Cdh1 = 1 and f4N_DNA = 1 and U_Kinetochores = 0 and A_Kinetochores = 0 and Plk1_H = 1; otherwise 0
   inputs: Cdh1 (activates), f4N_DNA (activates), U_Kinetochores (inhibits), A_Kinetochores (inhibits), Plk1_H (activates)
- Cytokinesis: level 1 if FAK = 1 and Src = 1 and Ect2 = 1; otherwise 0
   inputs: FAK (activates), Src (activates), Ect2 (activates)
- Trail: level 1 if Trail = 1; otherwise 0
   inputs: Trail (activates)
- DR4_5: level 1 if Trail = 1; otherwise 0
   inputs: Trail (activates)
- Casp8: level 1 if DR4_5 = 0 and Casp3 = 1 or DR4_5 = 1; otherwise 0
   inputs: DR4_5 (activates), Casp3 (activates)
- Casp2: level 1 if CyclinB = 0 and U_Kinetochores = 0 and Casp3 = 1 or CyclinB = 0 and U_Kinetochores = 1 and Mad2 = 0 and Casp3 = 1 or CyclinB = 0 and U_Kinetochores = 1 and Mad2 = 1 or CyclinB = 1 and Cdk1 = 0 and U_Kinetochores = 0 and Casp3 = 1 or CyclinB = 1 and Cdk1 = 0 and U_Kinetochores = 1 and Mad2 = 0 and Casp3 = 1 or CyclinB = 1 and Cdk1 = 0 and U_Kinetochores = 1 and Mad2 = 1 or CyclinB = 1 and Cdk1 = 1 and Casp3 = 1; otherwise 0
   inputs: CyclinB (inhibits), Cdk1 (inhibits), U_Kinetochores (activates), Mad2 (activates), Casp3 (activates)
- MCL_1: level 1 if ERK = 0 and AKT_B = 0 and GSK3 = 0 and CyclinB = 0 and Casp2 = 0 and Casp3 = 0 or ERK = 0 and AKT_B = 0 and GSK3 = 0 and CyclinB = 1 and Cdk1 = 0 and Casp2 = 0 and Casp3 = 0 or ERK = 0 and AKT_B = 0 and GSK3 = 0 and CyclinB = 1 and Cdk1 = 1 and U_Kinetochores = 0 and Casp2 = 0 and Casp3 = 0 or ERK = 0 and AKT_B = 1 and GSK3 = 0 and CyclinB = 0 and Casp2 = 0 and Casp3 = 0 or ERK = 0 and AKT_B = 1 and GSK3 = 0 and CyclinB = 1 and Cdk1 = 0 and Casp2 = 0 and Casp3 = 0 or ERK = 0 and AKT_B = 1 and GSK3 = 0 and CyclinB = 1 and Cdk1 = 1 and U_Kinetochores = 0 and Casp2 = 0 and Casp3 = 0 or ERK = 0 and AKT_B = 1 and GSK3 = 1 and E2F1 = 0 and CyclinB = 0 and Casp2 = 0 and Casp3 = 0 or ERK = 0 and AKT_B = 1 and GSK3 = 1 and E2F1 = 0 and CyclinB = 1 and Cdk1 = 0 and Casp2 = 0 and Casp3 = 0 or ERK = 0 and AKT_B = 1 and GSK3 = 1 and E2F1 = 0 and CyclinB = 1 and Cdk1 = 1 and U_Kinetochores = 0 and Casp2 = 0 and Casp3 = 0 or ERK = 1 and AKT_B = 0 and GSK3 = 0 and CyclinB = 0 and Casp2 = 0 and Casp3 = 0 or ERK = 1 and AKT_B = 0 and GSK3 = 0 and CyclinB = 1 and Cdk1 = 0 and Casp2 = 0 and Casp3 = 0 or ERK = 1 and AKT_B = 0 and GSK3 = 0 and CyclinB = 1 and Cdk1 = 1 and U_Kinetochores = 0 and Casp2 = 0 and Casp3 = 0 or ERK = 1 and AKT_B = 1 and CyclinB = 0 and Casp2 = 0 and Casp3 = 0 or ERK = 1 and AKT_B = 1 and CyclinB = 1 and Cdk1 = 0 and Casp2 = 0 and Casp3 = 0 or ERK = 1 and AKT_B = 1 and CyclinB = 1 and Cdk1 = 1 and U_Kinetochores = 0 and Casp2 = 0 and Casp3 = 0; otherwise 0
   inputs: ERK (activates), AKT_B (activates), GSK3 (inhibits), E2F1 (inhibits), CyclinB (inhibits), Cdk1 (inhibits), U_Kinetochores (inhibits), Casp2 (inhibits), Casp3 (inhibits)
- BCLXL: level 1 if CyclinB = 0 and Plk1 = 0 and U_Kinetochores = 0 and BCL2 = 0 and BAD = 0 and Casp3 = 0 or CyclinB = 0 and Plk1 = 0 and U_Kinetochores = 0 and BCL2 = 1 and Casp3 = 0 or CyclinB = 0 and Plk1 = 0 and U_Kinetochores = 1 and MCL_1 = 1 and BCL2 = 1 and Casp3 = 0 or CyclinB = 0 and Plk1 = 1 and BCL2 = 0 and BAD = 0 and Casp3 = 0 or CyclinB = 0 and Plk1 = 1 and BCL2 = 1 and Casp3 = 0 or CyclinB = 1 and Plk1 = 0 and Cdk1 = 0 and U_Kinetochores = 0 and BCL2 = 0 and BAD = 0 and Casp3 = 0 or CyclinB = 1 and Plk1 = 0 and Cdk1 = 0 and U_Kinetochores = 0 and BCL2 = 1 and Casp3 = 0 or CyclinB = 1 and Plk1 = 0 and Cdk1 = 0 and U_Kinetochores = 1 and MCL_1 = 1 and BCL2 = 1 and Casp3 = 0 or CyclinB = 1 and Plk1 = 0 and Cdk1 = 1 and U_Kinetochores = 0 and BCL2 = 0 and BAD = 0 and Casp3 = 0 or CyclinB = 1 and Plk1 = 0 and Cdk1 = 1 and U_Kinetochores = 0 and BCL2 = 1 and Casp3 = 0 or CyclinB = 1 and Plk1 = 1 and Cdk1 = 0 and BCL2 = 0 and BAD = 0 and Casp3 = 0 or CyclinB = 1 and Plk1 = 1 and Cdk1 = 0 and BCL2 = 1 and Casp3 = 0 or CyclinB = 1 and Plk1 = 1 and Cdk1 = 1 and U_Kinetochores = 0 and BCL2 = 0 and BAD = 0 and Casp3 = 0 or CyclinB = 1 and Plk1 = 1 and Cdk1 = 1 and U_Kinetochores = 0 and BCL2 = 1 and Casp3 = 0 or CyclinB = 1 and Plk1 = 1 and Cdk1 = 1 and U_Kinetochores = 1 and MCL_1 = 1 and BCL2 = 1 and Casp3 = 0; otherwise 0
   inputs: CyclinB (inhibits), Plk1 (activates), Cdk1 (inhibits), U_Kinetochores (inhibits), MCL_1 (activates), BCL2 (activates), BAD (inhibits), Casp3 (inhibits)
- BCL2: level 1 if CyclinB = 0 and Plk1 = 0 and U_Kinetochores = 0 and BAD = 0 and BIK = 0 and BIM = 0 and Casp3 = 0 or CyclinB = 0 and Plk1 = 0 and U_Kinetochores = 1 and MCL_1 = 1 and BCLXL = 1 and BAD = 0 and BIK = 0 and BIM = 0 and Casp3 = 0 or CyclinB = 0 and Plk1 = 1 and BAD = 0 and BIK = 0 and BIM = 0 and Casp3 = 0 or CyclinB = 1 and Plk1 = 0 and U_Kinetochores = 0 and BAD = 0 and BIK = 0 and BIM = 0 and Casp3 = 0 or CyclinB = 1 and Plk1 = 0 and U_Kinetochores = 1 and MCL_1 = 1 and BCLXL = 1 and BAD = 0 and BIK = 0 and BIM = 0 and Casp3 = 0 or CyclinB = 1 and Plk1 = 1 and Cdk1 = 0 and BAD = 0 and BIK = 0 and BIM = 0 and Casp3 = 0 or CyclinB = 1 and Plk1 = 1 and Cdk1 = 1 and U_Kinetochores = 0 and BAD = 0 and BIK = 0 and BIM = 0 and Casp3 = 0 or CyclinB = 1 and Plk1 = 1 and Cdk1 = 1 and U_Kinetochores = 1 and MCL_1 = 0 and BCLXL = 1 and BAD = 0 and BIK = 0 and BIM = 0 and Casp3 = 0 or CyclinB = 1 and Plk1 = 1 and Cdk1 = 1 and U_Kinetochores = 1 and MCL_1 = 1 and BAD = 0 and BIK = 0 and BIM = 0 and Casp3 = 0; otherwise 0
   inputs: CyclinB (inhibits), Plk1 (activates), Cdk1 (inhibits), U_Kinetochores (inhibits), MCL_1 (activates), BCLXL (activates), BAD (inhibits), BIK (inhibits), BIM (inhibits), Casp3 (inhibits)
- BAD: level 1 if ERK = 0 and AKT_B = 0 and AKT_H = 0 and S6K = 0 or ERK = 0 and AKT_B = 0 and AKT_H = 0 and S6K = 1 and Casp8 = 0 and Casp3 = 1 or ERK = 0 and AKT_B = 0 and AKT_H = 0 and S6K = 1 and Casp8 = 1 or ERK = 0 and AKT_B = 0 and AKT_H = 1 and Casp8 = 0 and Casp3 = 1 or ERK = 0 and AKT_B = 0 and AKT_H = 1 and Casp8 = 1 or ERK = 0 and AKT_B = 1 and AKT_H = 0 and Casp8 = 0 and Casp3 = 1 or ERK = 0 and AKT_B = 1 and AKT_H = 0 and Casp8 = 1 or ERK = 0 and AKT_B = 1 and AKT_H = 1 and Casp3 = 1 or ERK = 1 and AKT_B = 0 and AKT_H = 0 and Casp8 = 0 and Casp3 = 1 or ERK = 1 and AKT_B = 0 and AKT_H = 0 and Casp8 = 1 or ERK = 1 and AKT_B = 0 and AKT_H = 1 and Casp3 = 1 or ERK = 1 and AKT_B = 1 and AKT_H = 0 and S6K = 0 and Casp8 = 0 and Casp3 = 1 or ERK = 1 and AKT_B = 1 and AKT_H = 0 and S6K = 0 and Casp8 = 1 or ERK = 1 and AKT_B = 1 and AKT_H = 0 and S6K = 1 and Casp3 = 1 or ERK = 1 and AKT_B = 1 and AKT_H = 1 and Casp3 = 1; otherwise 0
   inputs: ERK (inhibits), AKT_B (inhibits), AKT_H (inhibits), S6K (inhibits), Casp8 (activates), Casp3 (activates)
- BIK: level 1 if MCL_1 = 0 and BCLXL = 0 and BCL2 = 0; otherwise 0
   inputs: MCL_1 (inhibits), BCLXL (inhibits), BCL2 (inhibits)
- BIM: level 1 if ERK = 0 and FoxO3 = 1 and GSK3 = 1 and MCL_1 = 0 and BCLXL = 0 and BCL2 = 0; otherwise 0
   inputs: ERK (inhibits), FoxO3 (activates), GSK3 (activates), MCL_1 (inhibits), BCLXL (inhibits), BCL2 (inhibits)
- BID: level 1 if Casp8 = 0 and Casp2 = 1 and MCL_1 = 0 and BCLXL = 0 and BCL2 = 0 or Casp8 = 1; otherwise 0
   inputs: Casp8 (activates), Casp2 (activates), MCL_1 (inhibits), BCLXL (inhibits), BCL2 (inhibits)
- BAK: level 1 if MCL_1 = 0 and BCLXL = 0 and BIK = 0 and BIM = 0 and BID = 1 or MCL_1 = 0 and BCLXL = 0 and BIK = 0 and BIM = 1 or MCL_1 = 0 and BCLXL = 0 and BIK = 1 or MCL_1 = 0 and BCLXL = 1 and BID = 1 or MCL_1 = 1 and BCLXL = 0 and BID = 1 or MCL_1 = 1 and BCLXL = 1 and BCL2 = 0 and BID = 1 or MCL_1 = 1 and BCLXL = 1 and BCL2 = 1 and BIK = 0 and BIM = 1 and BID = 1 or MCL_1 = 1 and BCLXL = 1 and BCL2 = 1 and BIK = 1 and BID = 1; otherwise 0
   inputs: MCL_1 (inhibits), BCLXL (inhibits), BCL2 (inhibits), BIK (activates), BIM (activates), BID (activates)
- BAX: level 1 if MCL_1 = 0 and BCLXL = 0 and BCL2 = 0 and BIK = 0 and BIM = 0 and BID = 1 or MCL_1 = 0 and BCLXL = 0 and BCL2 = 0 and BIK = 0 and BIM = 1 or MCL_1 = 0 and BCLXL = 0 and BCL2 = 0 and BIK = 1 or MCL_1 = 0 and BCLXL = 0 and BCL2 = 1 and BIM = 1 or MCL_1 = 0 and BCLXL = 1 and BIM = 1 or MCL_1 = 1 and BCLXL = 0 and BCL2 = 0 and BIK = 0 and BIM = 0 and BID = 1 or MCL_1 = 1 and BCLXL = 0 and BCL2 = 0 and BIK = 0 and BIM = 1 or MCL_1 = 1 and BCLXL = 0 and BCL2 = 0 and BIK = 1 or MCL_1 = 1 and BCLXL = 0 and BCL2 = 1 and BIM = 1 or MCL_1 = 1 and BCLXL = 1 and BCL2 = 0 and BIM = 1 or MCL_1 = 1 and BCLXL = 1 and BCL2 = 1 and BIK = 0 and BIM = 1 and BID = 1 or MCL_1 = 1 and BCLXL = 1 and BCL2 = 1 and BIK = 1 and BIM = 1; otherwise 0
   inputs: MCL_1 (inhibits), BCLXL (inhibits), BCL2 (inhibits), BIK (activates), BIM (activates), BID (activates)
- Cyto_C: level 1 if BAK = 0 and BAX = 1 or BAK = 1; otherwise 0
   inputs: BAK (activates), BAX (activates)
- SMAC: level 1 if BAK = 0 and BAX = 1 or BAK = 1; otherwise 0
   inputs: BAK (activates), BAX (activates)
- IAPs: level 1 if AKT_H = 0 and SMAC = 0 or AKT_H = 1; otherwise 0
   inputs: AKT_H (activates), SMAC (inhibits)
- Casp9: level 1 if Cyto_C = 0 and Casp3 = 1 or Cyto_C = 1 and IAPs = 0 or Cyto_C = 1 and IAPs = 1 and Casp3 = 1; otherwise 0
   inputs: Cyto_C (activates), IAPs (inhibits), Casp3 (activates)
- Casp3: level 1 if Casp8 = 0 and IAPs = 0 and Casp9 = 0 and Casp3 = 1 or Casp8 = 0 and IAPs = 0 and Casp9 = 1 or Casp8 = 0 and IAPs = 1 and Casp9 = 1 and Casp3 = 1 or Casp8 = 1 and IAPs = 0 or Casp8 = 1 and IAPs = 1 and Casp9 = 0 and Casp3 = 1 or Casp8 = 1 and IAPs = 1 and Casp9 = 1; otherwise 0
   inputs: Casp8 (activates), IAPs (inhibits), Casp9 (activates), Casp3 (activates)
- CAD: level 1 if Casp9 = 1 and Casp3 = 1; otherwise 0
   inputs: Casp9 (activates), Casp3 (activates)